Automatic matches of the figure's words to Homo sapiens gene names (unchecked): CUX1, SART3, PIK3R1, PIK3R2, ARHGEF7, CBFA2T2, PPP1R13B, PPP1R12C, PIK3CA, PIK3CB, PIK3CD, PIK3CG, PIK3R3, PIK3R4, PIK3R5, PIK3R6, AKT1, AKT2, AKT3

Caption: The beneficial effects of Sparstolonin B (SsnB) on tumour growth and apoptosis in prostate cancer (PCa) are mediated by the suppression of the ROS‐mediated PI3K/AKT pathway. Schematic diagram of SsnB anti‐tumour mechanism
Paper: Sparstolonin B exerts beneficial effects on prostate cancer by acting on the reactive oxygen species‐mediated PI3K/AKT pathway. Shaozhuang Liu, et al. J Cell Mol Med. 2021 Jun;25(12):5511-5524. PMC8184693, F7
Pathway figure: Sparstolonin B exerts beneficial effects on prostate cancer by acting on the reactive oxygen species‐mediated PI3K/AKT pathway
